Organism: Homo sapiens

Steps in order:

Reaction 1: ADCYAP1(2-742) binds ADCYAP1R1 and NTRK1,2
ADCYAP1(1-176) + ADCYAP1R1 + NTRK1,2 => PACAP:PACAP type 1 receptor
Location: Golgi membrane
Neurotrophins regulate neuronal cell survival and synaptic plasticity through activation of nerve growth factor receptor tyrosine kinases (NTRKs). Pituitary adenylate cyclase-activating polypeptide (ADCYAP1), a neuromodulator acting through type 1 PACAP receptors (ADCYAP1R1), can transactivate NTRKs in the absence of neurotrophins (Jeanneteau & Chao 2006). The mechanism of this activation is not fully understood. First, ADCYAP1 binds ADCYAP1R1 and NTRK1 and NTRK2.
Where:
  NTRK1,2 = any of NTRK1, NTRK2
  PACAP:PACAP type 1 receptor = complex of ADCYAP1(1-176), ADCYAP1R1, NTRK1,2
Leads to: step 2

Reaction 2: NTRK1,2 in ADCYAP1(2-742):ADCYAP1R1:NTRK1,2 autophosphorylates
PACAP:PACAP type 1 receptor [Golgi membrane] + 5 ATP [cytosol] => ADCYAP1(2-742):ADCYAP1R1:p-5Y-NTRK1,p-5Y-NTRK2 [Golgi membrane] + 5 ADP [cytosol]
Catalyst: PACAP:PACAP type 1 receptor [Golgi membrane], protein tyrosine kinase activity (active unit: NTRK1,2) (EC 2.7.10.2)
Neurotrophins regulate neuronal cell survival and synaptic plasticity through activation of nerve growth factor receptor tyrosine kinases (NTRKs). Pituitary adenylate cyclase-activating polypeptide (ADCYAP1), a neuromodulator acting through type 1 PACAP receptors (ADCYAP1R1), can transactivate NTRKs (they autophosphorylate) in the absence of neurotrophins (Jeanneteau & Chao 2006). The mechanism of this activation is not fully understood.
Where:
  ADCYAP1(2-742):ADCYAP1R1:p-5Y-NTRK1,p-5Y-NTRK2 = complex of ADCYAP1(1-176), ADCYAP1R1, p-5Y-NTRK1, p-5Y-NTRK2
  p-5Y-NTRK1, p-5Y-NTRK2 = any of p-5Y-NTRK2, p-5Y-NTRK1
  p-5Y-NTRK2: with O4'-phospho-L-tyrosine at 516, O4'-phospho-L-tyrosine at 702, O4'-phospho-L-tyrosine at 706, O4'-phospho-L-tyrosine at 707, O4'-phospho-L-tyrosine at 817
  p-5Y-NTRK1: with O4'-phospho-L-tyrosine at 496, O4'-phospho-L-tyrosine at 676, O4'-phospho-L-tyrosine at 680, O4'-phospho-L-tyrosine at 681, O4'-phospho-L-tyrosine at 791

Reaction 3: Ade-Rib binds AODORA2A and NTRK1,2
ADORA2A [Golgi membrane] + NTRK1,2 [Golgi membrane] + Ade-Rib [cytosol] => Ade-Rib:ADORA2A:NTRK1,2 [Golgi membrane]
Neurotrophins regulate neuronal cell survival and synaptic plasticity through activation of nerve growth factor receptor tyrosine kinases (NTRKs). Adenosine (Ade-Rib), a neuromodulator acting through A2A receptors (ADORA2A), can transactivate NTRKs in the absence of neurotrophins (Jeanneteau & Chao 2006). The mechanism of this activation is not fully understood. First, Ade-Rib binds ADORA2A and NTRK1 and NTRK2.
Where:
  Ade-Rib = adenosine
  Ade-Rib:ADORA2A:NTRK1,2 = complex of ADORA2A, NTRK1,2, Ade-Rib
Leads to: step 4

Reaction 4: NTRK1,2 in Ade-Rib:ADORA2A:NTRK1,2 autophosphorylates
Ade-Rib:ADORA2A:NTRK1,2 [Golgi membrane] + 5 ATP [cytosol] => Ade-Rib:ADORA2A:p-5Y-NTRK1,p-5Y-NTRK2 [Golgi membrane] + 5 ADP [cytosol]
Catalyst: Ade-Rib:ADORA2A:NTRK1,2 [Golgi membrane], protein tyrosine kinase activity (active unit: NTRK1,2) (EC 2.7.10.2)
Neurotrophins regulate neuronal cell survival and synaptic plasticity through activation of nerve growth factor receptor tyrosine kinases (NTRKs). Adenosine (Ade-Rib), a neuromodulator acting through A2A receptors (ADORA2A), can transactivate NTRKs in the absence of neurotrophins (Jeanneteau & Chao 2006). The mechanism of this activation is not fully understood. After binding to Ade-Rib:ADORA2A, NTRK1 and NTRK2 autophosphorylate at 5 tyrosine residues.
Where:
  Ade-Rib:ADORA2A:p-5Y-NTRK1,p-5Y-NTRK2 = complex of ADORA2A, p-5Y-NTRK1, p-5Y-NTRK2, Ade-Rib
References, PMID: 16805430

Genes (5): ADCYAP1, ADCYAP1R1, ADORA2A, NTRK1, NTRK2

Name of the pathway: NGF-independant TRKA activation
Reactome R-HSA-187024; GO: activation of adenylate cyclase activity (GO:0007190)

Part of: Activation of TRKA receptors

TRK receptors can also be activated by at least two G-protein-coupled receptors (GPCR), the adenosine A2a receptor and the PACAP type I receptor, without involvement of neurotrophins. Activity of both receptors is mediated by G proteins that activate adenyl cyclase. How this leads to TRKA activation has not been fully elucidated, although a SRC-family tyrosine kinase and intracellular Ca2+ appear to play a role. TRKA activation through GPCRs occurs with slow kinetics (over 1 hr adenosine or PACAP treatment is required) in an intracellular location (probably the Golgi apparatus), and requires transcriptional and protein synthesis events that may influence the processing and activation of the receptors. GPCR-mediated transactivation of TRK receptors causes the preferential activation of AKT versus ERKs. This leads to a cell survival response.
References, PMID: 16805430